Organism: Bos taurus
Type: enzyme
EC: 1.1.1.-
General function: Energy production and conversion

Associated metabolites:
NAD

Protein: Putative malate dehydrogenase 1B (gene MDH1B, UniProt A3KMX7, BMDBP01021)